Pathway: tRNA modification
Organism: Shewanella pealeana (strain ATCC 700345 / ANG-SQ1)

Class: tRNA modification

Member: tRNA-cytidine(32) 2-sulfurtransferase, gene ttcA (Spea_2224), UniProt A8H4Q7, EC 2.8.1.-
  cytidine(32) in tRNA + S-sulfanyl-L-cysteinyl-[cysteine desulfurase] + AH2 + ATP => 2-thiocytidine(32) in tRNA + L-cysteinyl-[cysteine desulfurase] + A + AMP + diphosphate + H(+) [RHEA:57048]
  Cofactors: Mg(2+), [4Fe-4S] cluster
  Location: Cytoplasm
  Evidence for the pathway: by sequence model
